L-histidine degradation I

Source: MetaCyc pathway diagram

Processes:
1. his => ammonium + urocanate
   catalysed by: HutH; histidase; HutH (needs or is activated by urocanate, 3,5-dihydro-5-methylidene-4H-imidazol-4-one) (inhibited by urocanate)
2. urocanate + H2O => 4-imidazolone-5-propanoate
   catalysed by: HutU (needs or is activated by urocanate, NAD+) (inhibited by fumarate, phenylhydrazine, 3-(1H-imidazol-1-yl)propanoate, hydrogen cyanide, hydroxylamine, succinate, borohydride)
3. 4-imidazolone-5-propanoate + H2O => N-formimino-L-glutamate
   catalysed by: imidazole propionase (inhibited by hydroxylamine, semicarbazide, p-chloromercuribenzoate); HutI
4. H2O + N-formimino-L-glutamate => formamide + glu
   catalysed by: HutG (needs or is activated by Mn2+) (inhibited by EDTA, glu)

Identifier: HISDEG-PWY
